Pathway figure: Metabolic reprogramming, Warburg effect, and the role of pyruvate kinase M2 (PKM2) in thyroid cancer
Paper: PKM2-Mediated Glycolytic Reprogramming in Thyroid Cancer: Mechanistic Insights and Therapeutic Potential. Shenshen Li, et al. Molecules. 2026 Jun;31(11). PMC13257567, F1
Automatic matches of the figure's words to Homo sapiens gene names (unchecked): SLC2A1, PAEP, PREP, PTPN22, ATP8A2, CAMKMT, ASH1L, DOT1L, EHMT1, EHMT2, EZH1, EZH2, KMT2A, KMT2B, KMT2C, KMT2D, KMT2E, KMT5A, KMT5B, KMT5C, MECOM, NSD1, NSD2, NSD3, PRDM16, PRDM2, PRDM6, PRDM8, PRDM9, SETD1A, SETD1B, SETD2, SETD7, SETDB1, SETDB2, SMYD1, SMYD2, SMYD3, SUV39H1, SUV39H2

Caption: Metabolic reprogramming, Warburg effect, and the role of pyruvate kinase M2 (PKM2) in thyroid cancer. (Left) Normal cellular metabolism: Under normal physiological conditions, glucose is converted into pyruvate through glycolysis by the highly active tetramer PKM1, which then enters mitochondria for the tricarboxylic acid cycle (TCA cycle) and oxidative phosphorylation, producing a large amount of ATP. (Right) Metabolic reprogramming and Warburg effect in thyroid cancer cells: Cancer cells exhibit metabolic reprogramming, prioritizing glycolysis even under aerobic conditions, converting most glucose to lactate and excreting it from the cell, a phenomenon known as the “Warburg effect”. In thyroid cancer cells, abundant pyruvate kinase M2 (PKM2) typically exists in a low activity dimer form, leading to the accumulation of glycolytic intermediates in the cytoplasm. These accumulated intermediate products are diverted to the biosynthetic pathway, providing large molecular precursors, such as nucleotides, amino acids, and lipids, for the rapid proliferation of cancer cells. PKM2 can simultaneously relocate to the cell nucleus, which will be discussed later. Created in Biorender. Shenshen Li. (2026) http://BioRender.com/
